Protein complexes predicted from mass spectrometry experiments, hu.MAP 3.0, confidence level 6 of 6 (1 is the highest)
Organism: Homo sapiens
Each line gives the genes, then the name.

IFNAR2, ZNF318, RBBP8, CASP8AP2, KMT2B -> Complex 15009.1
FCRL1, PPIL3, PLCL2 -> Complex 15010.1
FAM171A2, PHLPP1, SDC3, SELE, EFNB2, EPHB3, EFNB1, DIP2A, PLEKHN1, DIP2B -> Complex 15011.1
PLIN3, VIPR2, AIG1 -> Complex 15012.1
ZNF724, ZNF253, TIMM50, ZSCAN2 -> Complex 15013.1
POTEJ, UBC, CAP2, PFN3, ACTC1 -> Complex 15014.1
RALYL, SKA2, KLHL5 -> Complex 15015.1
UGP2, INSC, GPSM1 -> Complex 15016.1
CDH2, SAPCD1, ARHGAP23 -> Complex 15017.1
SCHIP1, SCN5A, FGF13, ZFP64, KLF12 -> Complex 15018.1
SLC17A2, TMEM94, KCNT2, PIGQ, ABCB9, MARCHF4 -> Complex 15019.1
MEIOC, Q9GZY0 -> Complex 15020.1
CBS, PITX1, FARSB -> Complex 15021.1
CPSF4, MAPKAPK2, SFSWAP, PRPF38B, JMJD6, RSRC2, PRPF38A, WDR33, PHRF1, CPSF2, PUF60, DDX41 -> Complex 15022.1
VLDLR, UBE2S, LRRC3B, LRRC4, LRRC4C -> Complex 15023.1
A6NIL8, YDJC, PCMT1, STK32C -> Complex 15024.1
SHTN1, PAFAH1B1, PAFAH1B2, PAFAH1B3, DIXDC1, FAM124A, KIF20B, CCSER1, NDEL1, CCSER2, ANKRD26 -> Complex 15025.1
OR8A1, OR14J1, PRSS21 -> Complex 15026.1
AZIN1, OAZ2, ODC1, OAZ1, FOXA1, CORO7, AZIN2, OAZ3 -> Complex 15027.1
CNTRL, GOLGA1 -> Complex 15028.1
SLC17A2, SLC43A1, KCNT2, ANO10, ATP8A1 -> Complex 15029.1
ODAD4, YME1L1 -> Complex 15030.1
ZNF275, H2AB1, P0C5Z0, ZNF335 -> Complex 15031.1
OSBP, RAB3GAP1, USP33, APBA2, USP20 -> Complex 15032.1
CCDC60, GABPB2, DUSP15, FAM204A -> Complex 15033.1
SP100, ZNF706 -> Complex 15034.1
EPB41, WWC1, USP6NL -> Complex 15035.1
MPPED1, PHKG2, PHKA2, PHKA1, PHKG1, SLC35G1, CTCFL, PHKB, ARL5A -> Complex 15036.1
BRD4, CHGA, PLIN5, SAPCD2, CBY2 -> Complex 15037.1
OIP5, G0S2, CENPA, MIS18BP1, CCDC170, HJURP, MIS18A -> Complex 15038.1
KCTD16, ZFP69B -> Complex 15039.1
IGLL5, F5H2W1, MATN2, P2RX6, PDE6D, CP, HP, PLG, CFB, SERPINC1, SERPINA1, SERPINA3, AGT, A2M, C3, KNG1, APOA1, APOA2, APOC3, FGA, FGB, FGG, APCS, C1QC, APOH, ORM1, AHSG, TTR, ALB, GC, TF, HPX, C4BPA, HRG, A1BG, ALDH2, SERPING1, SERPIND1, APOA4, CFH, P0C0L4, P0C0L5, IGLL1, ORM2, ITIH2, ITIH1, THBS4, COMP, HBB, P69905, ITIH4, MAPK6, FNDC1, UBE2U, CC2D2B, CADPS2, CIRSR, ADSS1, GDPD1, HMGCLL1, SNX27, EGFL8, PHF11, GNG8 -> Complex 15040.1
TGFB1I1, ATAD3B -> Complex 15041.1
OIP5, G0S2, CENPA, CAV3, MIS18BP1, SARM1, CCDC170, MIS18A -> Complex 15042.1
WFDC2, WDR81 -> Complex 15043.1
GTF2A2, TBPL1, CUEDC2 -> Complex 15044.1
SH3BP5, DEAF1, BSPRY -> Complex 15045.1
FAM86B2, SLC25A35, ARHGEF40, LPAR4 -> Complex 15046.1
SLC18A2, GK5 -> Complex 15047.1
TGM4, LRGUK -> Complex 15048.1
